Curated chemical-gene interactions, Comparative Toxicogenomics Database
Organism: Macaca fascicularis

Effects on cell and tissue processes:
- [Moxifloxacin inhibits the reaction [[Sodium Lactate co-treated with Pyruvates] results in increased gluconeogenesis]] which results in increased abundance of the compound, in Hepatocytes, Cells, Cultured (PMID 32004540)

Compound: Inosine Monophosphate (MeSH D007291)
